Pathway figure: cGAS-STING pathway as a promising target for digestive diseases: insights from natural plant products
Paper: cGAS-STING pathway as a promising target for digestive diseases: insights from natural plant products. Dan Long, et al. Front Nutr. 2025;12(NA). PMC12226309, F4
Text mining of the figure suggests these Homo sapiens genes: BAX, IRF3, CGAS, NLRP3

Caption: Potential role of cGAS-STING signaling pathway in liver diseases
